Curated chemical-gene interactions, Comparative Toxicogenomics Database
Organism: Equus caballus

Interactions in context:
- [salsolinol co-treated with [FTH1 protein binds to FTL protein]] results in increased abundance of the compound (PMID 19433265)

Compound: Hydroxyl Radical (MeSH D017665)
